Organism: Homo sapiens
Source: CollecTRI
Content: signed transcription factor to target gene interactions collected from curated and text-mined resources

Repressed targets (3):
- CEP55 (centrosomal protein 55): TRRUST (sign from the factor's usual mode); PMID 18948538
- EGFR (epidermal growth factor receptor): TRRUST; PMID 19154774
- REG4 (regenerating family member 4): TRRUST; PMID 18643869

Transcription factor: TSG101 (tumor susceptibility 101)
